ghrl (ZFIN:ZDB-GENE-070622-2)
GO-CAM causal activity model. Organism: Danio rerio.

Annotated activities:
- ghrl acts causally upstream of or within heart development [PMID 19264876]
- ghrl acts causally upstream of or within response to food [PMID 26226634]
- ghrl acts causally upstream of or within regulation of response to food [PMID 19027742]
- ghrl acts causally upstream of or within chordate embryonic development [PMID 19264876]